Pathway figure: Metabolic engineering of Synechocystis sp. PCC 6803 for improved bisabolene production
Paper: Metabolic engineering of Synechocystis sp. PCC 6803 for improved bisabolene production. João S. Rodrigues, et al. Metab Eng Commun. 2021 Jun;12:e00159. PMC7809396, F1

Caption: Schematic representations of: A) the native MEP pathway (in black) and the metabolic engineering strategies adopted in this study for bisabolene production (green) and carbon partitioning towards terpenoid biosynthesis (orange and blue); and B) the synthetic devices designed and built in this study. Abbreviations: G3P - glyceraldehyde-3-phosphate; DXP - 1-Deoxy-D-xylulose-5-phosphate; MEP - 2-C-methylerythritol 4-phosphate; IPP - isopentenylpyrophosphate; DMAPP - dimethylallyl-pyrophosphate; GPP - geranyl-pyrophosphate; FPP - farnesyl-pyrophosphate; GGPP - geranylgeranyl-pyrophosphate; DXS - native DXP synthase; CfDXS - DXP synthase, from Coleus forskohlii; sIDI - IPP/DMAPP isomerase, from Synechocystis sp. PCC 6803; EcIspA - FPP synthase, from Escherichia coli; AgB - bisabolene synthase, from Abies grandies; CrtE - native polyprenyl synthase). (For interpretation of the references to color in this figure legend, the reader is referred to the Web version of this article.)
